CTP biosynthesis via de novo pathway in Salmonella arizonae (strain ATCC BAA-731 / CDC346-86 / RSK2980)

Class: Pyrimidine metabolism

Sub-pathway: CTP from UDP
Step 2 of 2: CTP synthase, gene pyrG (SARI_00008), UniProt A9MF10, EC 6.3.4.2
  UTP + L-glutamine + ATP + H2O = CTP + L-glutamate + ADP + phosphate + 2 H(+) [RHEA:26426]
  L-glutamine + H2O = L-glutamate + NH4(+) [RHEA:15889]
  UTP + NH4(+) + ATP = CTP + ADP + phosphate + 2 H(+) [RHEA:16597]
  Regulation: Allosterically activated by GTP, when glutamine is the substrate; GTP has no effect on the reaction when ammonia is the substrate. The allosteric effector GTP functions by stabilizing the protein conformation that binds the tetrahedral intermediate(s) formed during glutamine hydrolysis. Inhibited by the product CTP, via allosteric rather than competitive inhibition.
  Function: Catalyzes the ATP-dependent amination of UTP to CTP with either L-glutamine or ammonia as the source of nitrogen. Regulates intracellular CTP levels through interactions with the four ribonucleotide triphosphates.
  Evidence for the pathway: by sequence model
